Physiological Signaling Functions of Reactive Oxygen Species in Stem Cells: From Flies to Man
Physiological Signaling Functions of Reactive Oxygen Species in Stem Cells: From Flies to Man. Sergey A. Sinenko, et al. Front Cell Dev Biol. 2021;9:714370. PMC8377544, F5

ROS functions in pluripotent stem cells (PSCs). The balance between self-renewal and differentiation of PSCs is partly regulated by ROS which are mediators of cellular redox state. Increased levels of ROS (highlighted in green) caused by prolonged hypoxia, activation of oxidative phosphorylation by inactivation of the uncoupling protein 2 (UCP2), and mitochondrial dysfunction (disruption of the functioning of complexes I and/or III of the ETC of mitochondria) all lead to reduced self-renewal control and increased ESCs differentiation. Nox4-generated ROS are involved in the proper differentiation of mouse ESCs into smooth muscle cell (SMC) lineage. Decreased ROS levels (highlighted in blue), which enhances glycolysis, or suppressing oxidative phosphorylation improve ESC self-renewal, while repressing their differentiation. SIRT1, as well as the serine–threonine liver kinase B1 (LKB1)/AMP-activated protein kinase (AMPK) pathway, activate FoxO3 transcription factor, upregulating antioxidant enzyme expression in ESCs upon oxidative stress and metabolic changes, respectively. Pyruvate dehydrogenase kinase (PDK) and UCP2 negatively regulates the pyruvate dehydrogenase (PDH) complex, controlling the level of Acetyl-CoA and further protein acetylation. The activity of the components of the receptor tyrosine kinase (RTK) PI3K/AKT/mTOR pathway, the phosphoinositide 3-kinase (PI3K), RAC-alpha serine/threonine-protein kinase (AKT), mammalian target of rapamycin (mTOR), PTEN, FoxO, as well as hypoxia inducible factor-a (HIF1a), SIRT1, and pyruvate kinase (PK) are all regulated by ROS (marked with a yellow asterisk).

Automatic matches of the figure's words to Homo sapiens gene names (unchecked): PTEN, TSC2, TSC1, FOXO3, NOX4, SIRT1, SRF, UCP2
